Schema of the predicted mechanisms implicated in SW480 and HT29 cells response to cisplatin and miR-519d
Inhibition of TRIM32 Induced by miR-519d Increases the Sensitivity of Colorectal Cancer Cells to Cisplatin. Xueliang Su, et al. Onco Targets Ther. 2020;13:277-289. PMC6968806, F9

Schema of the predicted mechanisms implicated in SW480 and HT29 cells response to cisplatin and miR-519d. MiR-519d inhibits TRIM32 expression and thus suppresses the expression of Bcl-2 and promotes the cisplatin-caused generation of ROS. Because of the high level of ROS and inhibition of Bcl-2, apoptosis signals produced by cisplatin were expanded to trigger the mitochondria-mediated intrinsic apoptosis pathway. As a result, MMP (Δφ) was decreased and the effector caspases (caspase-9 and caspase-3) are triggered to cause the apoptotic cell death of SW480 and HT29 cells.Abbreviations: TRIM32, tripartite motif 32; Bcl-2, B-cell lymphoma-2; MMP, mitochondrial membrane potential, ROS, reactive oxygen species.
